A KEGG ortholog group

Functional classification:
* KEGG Orthology (KO) > Brite Hierarchies > Protein families: genetic information processing > Membrane trafficking
* KEGG Orthology (KO) > Brite Hierarchies > Protein families: signaling and cellular processes > Cytoskeleton proteins
* Membrane trafficking > Endosome - Lysosome transport > Rab GTPases and associated proteins > FTS/Hook/FHIP (FHF) complex
* Cytoskeleton proteins > Eukaryotic cytoskeleton proteins > Microtubules > Tubulin-binding proteins > Hook proteins

The ortholog described above: protein HOOK1
KEGG ortholog K16612
Symbol: HOOK1

Genes in model organisms:
* Homo sapiens (human): HOOK1
* Mus musculus (house mouse): Hook1
* Rattus norvegicus (rat): Hook1
* Danio rerio (zebrafish): hook1

References:
* Xu L et al. An FTS/Hook/p107(FHIP) complex interacts with and promotes endosomal clustering by the homotypic vacuolar protein sorting complex. Mol Biol Cell 19:5059-71 (2008) doi:10.1091/mbc.E08-05-0473
* Mendoza-Lujambio I et al. The Hook1 gene is non-functional in the abnormal spermatozoon head shape (azh) mutant mouse. Hum Mol Genet 11:1647-58 (2002) doi:10.1093/hmg/11.14.1647
